T 0070907
Tachysurus fulvidraco, Comparative Toxicogenomics Database, MeSH C458508

Effects on cell and tissue processes:
- T 0070907 promotes the reaction [[Copper Sulfate results in increased abundance of Copper] which results in decreased triglyceride biosynthetic process], in Enterocytes, Cells, Cultured (PMID 30100477)
